Methionine cycle and alternative homocysteine degradation regulate DNMT and HMT activity
The Fate of Th17 Cells is Shaped by Epigenetic Modifications and Remodeled by the Tumor Microenvironment. Elodie Renaude, et al. Int J Mol Sci. 2020 Mar;21(5):1673. PMC7084267, F3

The methionine cycle and alternative homocysteine degradation regulate DNMT and HMT activity. HMT and DMMT catalyze histone and DNA methylation, respectively. The donor of the methyl group is the metabolite S-adenosylmethionine (SAM) which is then converted into S-adenosylhomocysteine (SAH). SAH is regenerated into SAM during the methionine cycle (red lines) where the loss of adenosine induces its transformation into homocysteine. The methyl group of 5-Methyltetrahydrofolate (5-MethylTHF) from the folate cycle (orange lines) is then transferred to homocysteine to form methionine. Depending of the metabolic needs, homocysteine can be catabolized into sulfate, taurine or cysteine. This alternative pathway is represented by dotted lines. The regeneration of SAH into SAM is then compromised and negatively impacts HMT and DNMT activity. Created with BioRender.com.

Candidate Homo sapiens genes, from OCR of the figure and alias matching: DNMT1, ACSM3
